Organism: Escherichia coli O6:H1 (strain CFT073 / ATCC 700928 / UPEC)

Sub-pathway: nicotinate D-ribonucleotide from nicotinate
Step 1 of 1: Nicotinate phosphoribosyltransferase, gene pncB (c1073), UniProt Q8FJ98, EC 6.3.4.21
  5-phospho-alpha-D-ribose 1-diphosphate + nicotinate + ATP + H2O = nicotinate beta-D-ribonucleotide + ADP + phosphate + diphosphate [RHEA:36163]
  Function: Catalyzes the synthesis of beta-nicotinate D-ribonucleotide from nicotinate and 5-phospho-D-ribose 1-phosphate at the expense of ATP.
  Evidence for the pathway: by sequence model

Sub-pathway: deamido-NAD(+) from nicotinate D-ribonucleotide
Step 1 of 1: Nicotinate-nucleotide adenylyltransferase, gene nadD (c0730), UniProt Q8FJZ1, EC 2.7.7.18
  nicotinate beta-D-ribonucleotide + ATP + H(+) = deamido-NAD(+) + diphosphate [RHEA:22860]
  Function: Catalyzes the reversible adenylation of nicotinate mononucleotide (NaMN) to nicotinic acid adenine dinucleotide (NaAD).

Sub-pathway: NAD(+) from deamido-NAD(+) (ammonia route)
Step 1 of 1: NH(3)-dependent NAD(+) synthetase, gene nadE (c2139), UniProt Q8FH06, EC 6.3.1.5
  deamido-NAD(+) + NH4(+) + ATP = AMP + diphosphate + NAD(+) + H(+) [RHEA:21188]
  Evidence for the pathway: by sequence model

Sub-pathway: quinolinate from iminoaspartate
Step 1 of 1: Quinolinate synthase, gene nadA (c0825), UniProt Q8FJS7, EC 2.5.1.72
  iminosuccinate + dihydroxyacetone phosphate => quinolinate + phosphate + 2 H2O + H(+) [RHEA:25888]
  Cofactors: [4Fe-4S] cluster
  Location: Cytoplasm
  Function: Catalyzes the condensation of iminoaspartate with dihydroxyacetone phosphate to form quinolinate.
  Evidence for the pathway: by sequence model

Pathway: NAD(+) biosynthesis (cofactor biosynthesis) in Escherichia coli O6:H1 (strain CFT073 / ATCC 700928 / UPEC).
